Subunit: P0DOX5
Organism: Homo sapiens

Complexes listed under this subunit:
1. , IGLC3 [PDB; PDB:4r26]
2. IGHG3,  [PDB; PDB:6g1e]
3. FCGR3B,  x2 [PDB; PDB:6eaq]
4.  x2, IL10 x2 [PDB; PDB:8sve]
5.  x4, VEGFA x2 [PDB; PDB:5o4e]
6.  x2, Q0KKI6 x2 [PDB; PDB:5vzx]
7. C1QA, C1QB, C1QC,  x2 [PDB; PDB:6fcz]
8.  x2, LGR4 x2 [PDB; PDB:9uok, PDB:9khh]
9.  x2, GIPR x2, V9HW34 x2 [PDB; PDB:6dkj]
10.  x2, Q8TCD0 x2 [PDB; PDB:6arp, PDB:6okq]
11.  x2, VEGFA x2, Q8TCD0 x2 [PDB; PDB:6bft]
12.  x2,  x2 [PDB; PDB:6mu3, PDB:6mub, PDB:6msy]
13.  x2, IGLC2 x2 [PDB; PDB:8ecz, PDB:8ecq, PDB:8ed1, PDB:8ecv]
14. FCGR3A,  x2 [PDB; PDB:5xjf, PDB:7uru, PDB:5vu0, PDB:5xje, PDB:5yc5]
15. Pr3-ANCA:  x2 [PDB, SIGNOR; PDB:6iqg, PDB:5wav, PDB:5xmh, PDB:6ugx, PDB:9daz, PDB:8zck, PDB:9iie, PDB:6ysc]